# S4a-S4a:O1d+*-*+S1a:O1d+O1d+O1d-O1d+O1d+O1d
KEGG reaction class RC03151 (atom-type changes at the reaction centre, the different atoms and the matched atoms)

[Substrate-product pairs]
- Sulfate / Thiosulfate

[Reactions]
- Thiosulfate + 5 H2O + 8 Ferricytochrome c <=> 2 Sulfate + 8 Ferrocytochrome c + 10 H+ (R10151)
